Possible Homo sapiens genes, matched automatically to the figure's text: EGFR, PTEN, GAL, NPY
Possible Mus musculus genes, matched automatically to the figure's text: gs, Gs, ras, Egfr, Pt, Pten, Gal, ac, Npy

Caption: The modulation of neurotransmitters on common molecular pathways. Neurotransmitters mediate the transformation of extracellular ligand signaling into intracellular signaling through multiple kinds of receptors, thus, affecting cell proliferation, migration, metabolism, apoptosis, autophagy, survival, differentiation and angiogenesis. The main intracellular signaling includes RTK pathways, GPCR pathways, apoptosis and autophagy signaling pathways. The activation of RTKs and GPCRs are associated with Ca2+ flux, which has been considered as the initial impulse and critical modulator of GBM signaling. All neurotransmitters can be identified by GPCRs, while ACh, Glu, GABA and ATP secretion activate Ca2+ flux via ionotropic receptors. GPCR mainly consists of three families: (i) Gaq/11 family (including M1/3/5 mAChR, mGluR I, 5−HTR2, P2Y and Y1/2), (ii) Gi/o family (including M2/4 mAChR, mGluR II/III, GABABR, D2−4, P1 and 5−HTR1/5) and (iii) Gs family (including D1/5, NK−1R, 5−HTR4/6/7, β−AR and P1). The mTOR pathway plays a vital role in autophagy induction. NF−kB has been shown to get involved in tumorigenesis, tumor growth and tumor response to drugs as a transcription factor. Apoptosis is mainly related to two mechanisms: (i) the extrinsic pathways initiated by pro-apoptotic ligands and (ii) the intrinsic pathways mediated by mitochondrial permeabilization. Neurotransmitters become involved in the activation of pro−caspase−8/9/10/3.
Paper: Neurotransmitters: Potential Targets in Glioblastoma. Qiqi Huang, et al. Cancers (Basel). 2022 Aug;14(16):3970. PMC9406056, F1
Pathway figure: Neurotransmitters: Potential Targets in Glioblastoma
